Target: SMARCE1
Organism: Homo sapiens
Identifier: Q969G3
Protein name: SWI/SNF-related matrix-associated actin-dependent regulator of chromatin subfamily E member 1

Regulation collected from pathway and interaction resources:
1. SRC (Proto-oncogene tyrosine-protein kinase Src) acts on SMARCE1 [HINT, HPRD, PhosphoPoint; PMID 12145209, 17363140]
2. Signalling regulators without a cited paper, each activates SMARCE1: RPS6KB1 [Wang]
3. hsa-miR-206 targets the mRNA of SMARCE1 [miRTarBase; PMID 32129700]
4. Binding partners, no direction known: AR [BioGRID, HINT, NetPath; PMID 15743818, 18559499]; ARID1A [HINT, SPIKE; PMID 11780067, 32001526, 33961781, 34591612, 35271311, 17145710]; ARID2 [HINT, HPRD, IntAct, SPIKE; PMID 15985610, 33961781, 35477757, 36496390, 17145710]; BRMS1 [HINT, HPRD, IntAct, Lit-BM-17, SPIKE; PMID 16919237, 25416956, 17145710]; CDR2 [HuRI, IntAct; PMID 25416956, 32296183]; CEP63 [HuRI, IntAct; PMID 21516116, 25416956]; CEP70 [HuRI, IntAct; PMID 25416956, 32296183]; DISC1 [HINT, SPIKE; PMID 14623284, 17043677, 17145710]; ESR1 [HINT, HPRD; PMID 12145209, 16538531, 17363140]; ESR2 [HPRD, SPIKE; PMID 12145209]; HDAC1 [HINT, SPIKE; PMID 12192000, 35271311, 17145710]; HDAC2 [HINT, SPIKE; PMID 12192000, 35271311, 17145710]; KRT31 [HuRI, IntAct; PMID 25416956, 32296183]; KRT40 [HuRI, IntAct; PMID 25416956, 32296183]; NCOA1 [HINT, HPRD; PMID 12145209, 16538531, 17363140]; RALBP1 [HuRI, IntAct; PMID 25416956, 32296183]; RCOR1 [HPRD, Lit-BM-17, SPIKE; PMID 12192000, 17145710]; RELB [CancerCellMap, HPRD, NetPath, SPIKE, Wang; PMID 14743216]; SMAD1 [HPRD, SPIKE; PMID 15231748]; SMARCA2 [HINT, InnateDB, Wang; PMID 16135788, 33961781, 35271311]; SMARCA4 [HINT, HPRD, InnateDB, SPIKE; PMID 12192000, 12368262, 16135788, 19164553, 32001526, 33961781, 35271311, 35477757, 36496390, 17145710]; SMARCC1 [BioGRID, HINT; PMID 20829358, 16199878, 24421395, 33961781, 35271311]; SMARCC2 [BioGRID, HINT; PMID 19164553, 16199878, 32001526, 33961781, 35271311, 35477757, 36496390]; SMARCE1 [InnateDB, NetPath; PMID 16135788, 15743818]; TFIP11 [HuRI, IntAct; PMID 25416956, 31515488, 32296183]; TRIM54 [HuRI, IntAct; PMID 25416956, 32296183]

Intercellular roles and location: intracellular
NetPath pathways: Androgen receptor (AR); Tumor necrosis factor (TNF) alpha